C1b-C2b:*-*:C1c+C1y-C2c+C1y; C1c-C2c:*-*:C1a+C1b+C4a-C1a+C2b+C4a
KEGG reaction class RC03527 (atom-type changes at the reaction centre, the different atoms and the matched atoms)

## Substrate-product pairs
- Chanoclavine-I aldehyde / Dihydrochanoclavine-I aldehyde

## Reactions
- Dihydrochanoclavine-I aldehyde + NADP+ <=> Chanoclavine-I aldehyde + NADPH + H+ (R12090)

## Pathways
- Indole alkaloid biosynthesis (rn00901)
- Metabolic pathways (rn01100)
- Biosynthesis of secondary metabolites (rn01110)

## Orthologs
- chanoclavine-I aldehyde reductase [EC:1.3.1.100] (K19182)
